Target: KCNK4
Organism: Homo sapiens
Identifier: Q9NYG8
Protein name: Potassium channel subfamily K member 4

Regulation collected from pathway and interaction resources:
- 444899 acts on KCNK4 [Guide2Pharma; PMID 9628867]
- Binding partners, no direction known: KCNK4 [DIP, HINT, IntAct; PMID 22282805, 25471887, 23341632, 25500157, 34390650]

Intercellular roles and location: intracellular, ion channel, peripheral, plasma membrane, receptor, transmembrane, transporter